SynGO synapse annotation of RGS4
Organism: Macaca mulatta
Type: Gene Ontology causal activity model
Rationale: Figure 7: immunogold EM imaging of RGS4 protein in macaque prefrontal cortex showed localization to the presynapse, albeit sparingly. "Glut-like axons establishing axodendritic and axospinous synapses (arrowheads) displayed low expression of RGS4 and minimal axoplasmic labeling". Regarding subcellular localization; "presynaptic active zones were not labeled".. Experimental description: M&M: "The 3 adult rhesus macaques in this study were maintained and euthanized in accordance with the guidelines of Yale University Institutional Animal Care and Use Committee". abstract: "Here we present an ultrastructural reference map of RGS4 protein in macaque PFC based on immunogold electron microscopic analysis." antibody: "The immunoaffinity purified RGS4 antibody (IgY) was raised in chicken against amino acids 127-205 of the RGS4 protein C-terminus (Abcam, Cambridge, MA), and recognizes human and rodent RGS4 based on sequence homology."
Gene products: RGS4

Annotated activities:
1. activity of RGS4 [PMID 19153107]
   occurs in: presynapse (part of cerebral cortex) [PMID 19153107]